Schematic view of M1 and M2 macrophage metabolism.Left side, M1 macrophage triggers a pro-inflammatory response
The key role of Warburg effect in SARS-CoV-2 replication and associated inflammatory response. Philippe Icard, et al. Biochimie. 2020 Nov 12 ;180:169-177. PMC7659517, F2

Schematic view of M1 and M2 macrophage metabolism.Left side, M1 macrophage triggers a pro-inflammatory response. The Warburg effect is activated by PI3K/AKT/mTor signaling pathway, which concomittantly activates FAS sustaining proinflammatory molecules synthesis (leucotriens and arachidonic acid). OAA sustains arginosuccinate (not figured) and arginine production, leading to NO formation by iNOS. The expression of PK in its embryonic form promotes the functioning of branched pathways on glycolysis upstream, as PPP furnishing NADPH,H+ for iNOS functioning (not figured). ACO2 inhibition by NO, results in a “truncated” TCA cycle: citrate is exported in the cytosol, further sustaining ACLY functioning and the production of pro-inflammatory lipids. In mitochondria, decarboxylation of aconitate in itaconate, results in succinate dehydrogenase (SDH) inhibition, a process favoring HIF-1α activation promoting glycolysis.Right side, M2 macrophage triggers an anti-inflammatory response. AMPK inhibits PI3K/AKT: glycolysis and FAS are thus downregulated or blocked. AMPK also inhibits ACC, the first enzyme of FAS. FAO is promoted and feeds the TCA cycle, providing great amount of acetyl-coA, ATP and NADH,H+. PDH is blocked by NADH,H+ and acetyl-CoA, while pyruvate carboxylase (PC) is activated, regenerating OAA for TCA functioning. Cytosolic pyruvate (derived from glycolysis or OAA transformation) sustains PC activity. In mitochondria, OAA condensates with acetyl-coA to form citrate. High amount of citrate is produced and exported in the cytosol. Citrate sustains the production of itaconate, an anti-inflammatory molecule promoting activation of NRF2 and ATF3. Concomitantly, the break exercised by NO on ACO2 is released, allowing complete TCA functioning. The urea cycle – coupled with TCA –sustains the production of arginine, transformed by ARG1 into ornithine required for repairing (proline and polyamine synthesis).ACLY: ATP citrate lyase, ACC: acetyl-CoA carboxylase, ACO2: aconitase 2, ARG1: arginase 1, AKT or Protein Kinase B, AKG: α-ketoglutarate, AMPK: AMP-activated protein kinase, FAO: Fatty acid β-oxidation, CAD: cis-Aconitate decarboxylase, also known as ACOD1 or Irg1, FAS: Fatty acid synthesis, F6P: fructose 6-phosphate, F1,6P: fructose-1,6-bisphosphate, GLUT: membrane glucose transporter, IDH2: isocitrate dehydrogenase 2, HIF-1α: Hypoxia-inducible factor-1α, MCT4: monocarboxylate transporter 4, NADPH,H+: nicotinamide adenine dinucleotide phosphate, NRF2: nuclear factor erythroid 2-related factor 2, iNOS: inducible nitric oxide synthase, NOS: nitric oxide synthase, OAA: oxaloacetate, PC: pyruvate carboxylase, PDH: pyruvate dehydrogenase, PDK1: pyruvate dehydrogenase kinase1, PFK1: phosphofructokinase1, PI3K/AKT: phosphatidylinositol 3-kinase, PKM2: pyruvate kinase embryonic form, PK; pyruvate kinase, SDH: succinate dehydrogenase, TCA: tricarboxylic acid cycle.

Text mining of the figure suggests these Homo sapiens genes: CD36, ACLY, MTOR, PDK1, IDH2, GLS, ATF3
